acrylate degradation I (MetaCyc pathway; reactions matched in BKMS-react)

- 3-hydroxypropionate dehydrogenase (NADP+) (EC 1.1.1.298) [Escherichia coli K-12 rutE, ydfG]; 3-hydroxyisobutyrate dehydrogenase (EC 1.1.1.31) [Homo sapiens HIBADH; Mus musculus Hibadh; Arabidopsis thaliana At4g29120, At1g71170, At1g71180, At4g20930]; 3-hydroxypropionate dehydrogenase (EC 1.1.1.59); 2-hydroxy-3-oxopropionate reductase (EC 1.1.1.60) [Escherichia coli K-12 garR, glxR]: 3-hydroxypropanoate + NAD+ = 3-oxopropanoate + NADH + H+
   note: natural substrates
   ids: KEGG R01608; MetaCyc 3-HYDROXYPROPIONATE-DEHYDROGENASE-RXN; SABIO-RK 1753; BRENDA BR29322
-  (EC 4.2.1); 3-hydroxypropionyl-CoA dehydratase (EC 4.2.1.116); enoyl-CoA hydratase (EC 4.2.1.17) [Homo sapiens HADHA, ECHS1, EHHADH; Mus musculus Hadha, Echs1, Ehhadh; Escherichia coli K-12 fadB, fadJ, paaF; Arabidopsis thaliana AIM1, ECHIA, At4g16800, MFP2; Bacillus subtilis subsp. subtilis str. 168 fadB]: 3-hydroxypropanoyl-CoA = acryloyl-CoA + H2O
   note: natural substrates
   ids: KEGG R03045; MetaCyc RXN-6383; SABIO-RK 2892; BRENDA BR49125
- 3-hydroxyisobutyryl-CoA hydrolase (EC 3.1.2.4) [Homo sapiens HIBCH; Mus musculus Hibch; Saccharomyces cerevisiae S288C EHD3; Arabidopsis thaliana CHY1, At2g30650, At2g30660]: 3-hydroxypropionyl-CoA + H2O = CoA + 3-hydroxypropionate
   note: natural substrates
   ids: KEGG R03158; MetaCyc RXN-6384; SABIO-RK 2990; BRENDA BS446056
-  (EC 1.2.1); malonate-semialdehyde dehydrogenase (acetylating) (EC 1.2.1.18): 3-oxopropanoate + CoA + NADP+ = acetyl-CoA + CO2 + NADPH + H+
   note: NAD+ (see R00705); natural substrates
   ids: KEGG R00706; MetaCyc 1.2.1.18-RXN,RXN-9958; BRENDA BR29389
- malonate-semialdehyde dehydrogenase (acetylating) (EC 1.2.1.18); methylmalonate-semialdehyde dehydrogenase (CoA-acylating) (EC 1.2.1.27) [Homo sapiens ALDH6A1; Mus musculus Aldh6a1; Arabidopsis thaliana ALDH6B2; Bacillus subtilis subsp. subtilis str. 168 iolA]: 3-oxopropanoate + CoA + NAD+ = acetyl-CoA + CO2 + NADH + H+
   note: NADP+ (ec 1.2.1.18, see R00706); natural substrates
   ids: KEGG R00705; MetaCyc RXN-2902,RXN-9958_WOP; SABIO-RK 1081; BRENDA BR29389_WOP
-  (EC 2.3.1): acryloyl-CoA + H2O = acrylate + coenzyme A + H+
   note: natural substrates
   ids: MetaCyc RXN-10985
Gene names in square brackets are Swiss-Prot proteins with that EC number.